Ortholog: small subunit ribosomal protein S13e
KEGG ortholog K02953
Symbol: RP-S13e, RPS13

Pathways:
  Ribosome (map03010)
  Coronavirus disease - COVID-19 (map05171)

Functional classification:
  KEGG Orthology (KO) > Brite Hierarchies > Protein families: genetic information processing > Ribosome
  Ribosome > Ribosomal proteins > Eukaryotes > Small subunit
  Ribosomal proteins [br01610.html] > Ribosomal proteins in prokaryotes and eukaryotes

Genes in model organisms:
  Homo sapiens (human): RPS13
  Mus musculus (house mouse): Gm15483, Rps13
  Drosophila melanogaster (fruit fly): RpS13
  Caenorhabditis elegans (nematode): rps-13
  Saccharomyces cerevisiae (budding yeast): RPS13
  Arabidopsis thaliana (thale cress): AT3G60770, RPS13A
  Rattus norvegicus (rat): Rps13, Rps13l1, Rps13-ps10
  Danio rerio (zebrafish): rps13
  Schizosaccharomyces pombe (fission yeast): rps13
  Oryza sativa japonica (Japanese rice): 4330309, 4343679, 4344523, OsJ_25831

Cross-references:
  COG: COG0184
  GO: 0022627

References:
  Vladimirov SN et al. Characterization of the human small-ribosomal-subunit proteins by N-terminal and internal sequencing, and mass spectrometry. Eur J Biochem 239:144-9 (1996) PMID:8706699
  Kenmochi N et al. U14 snoRNAs are encoded in introns of human ribosomal protein S13 gene. Biochem Biophys Res Commun 228:371-4 (1996) PMID:8920921
